Regulon: TEC1 regulon
Organism: Candida albicans SC5314
Source: YEASTRACT+
Targets: 531 genes: 99 with DNA binding evidence, 472 with expression evidence, 40 with both
Sign: positive means that the factor raises the gene's expression
Systematic name: C3_04530C_A
Product: transcription factor TEC1

ChIP (direct evidence; PMID 20454615). Strain SC5314. Condition: Whice cells + alpha-pheromone. Genes positively regulated (5):
CSH1, PBR1, RBT5, STE2, WH11

Chip-on-chip (direct evidence; PMID 22265407). Strain SC5314. Condition: Biofilm. Genes positively regulated (3):
ALS1, GRF10, TPO4

mCherry - wt vs TF mutant (direct evidence; PMID 22265407). Strain SC5314. Condition: Biofilm. Genes positively regulated (1):
TEC1

Chip-on-chip (direct evidence; PMID 23236295). Strain SC5314. Condition: Hyphal growth. Genes bound (4):
BRG1, EFG1, NRG1, TEC1

ChIP (direct evidence; PMID 22265407). Strain SC5314. Condition: Biofilm. Genes bound (95):
ADE2, AHR1, ALS3, BCR1, BRG1, C1_00210C_A, C1_01950C_A, C1_04030W_A, C1_04990C_A, C1_05150C_A, C1_14350W_A, C2_05570C_A, C2_05580W_A, C2_05640W_A, C2_06740W_A, C3_02290W_A, C3_04730C_A, C3_05990C_A, C3_06950W_A, C4_03050C_A, C4_03530W_A, C4_06420W_A, C5_01110W_A, C5_04050W_A, C5_04140W_A,
C6_00290W_A, C6_00810C_A, C6_03360C_A, C6_03370W_A, C7_00630C_A, C7_04210C_A, CDC68, CEK1, CHT2, CIT1, CLN3, CPH1, CRZ2, CR_00310C_A, CR_06140W_A, CR_06450W_A, CR_07080W_A, CR_10470C_A, CSH1, CUP9, CZF1, DAP2, DCK1, DEF1, DIP5,
EAF6, ECE1, ECM22, ECM33, EFG1, ENO1, FAA4, FGR28, GAC2, GAP4, GFA1, GPD2, HGT1, IHD1, KIP4, KIS2, MIG1, NRG1, PBR1, PGA1, PGA13, PGA54, PHO84, PHR2, RAM1,
RBT1, RBT4, RBT5, RHD1, RIM101, ROB1, SER33, SFL1, SFU1, SIM1, SOK1, SSN6, STT4, SUN41, SWE1, TEC1, UME6, WH11, YWP1, ZCF31

Northern blot - wt vs TF mutant (indirect evidence; PMID 11069668). Strain SC5314. Condition: Control. Genes positively regulated (3):
SAP4, SAP5, SAP6

Northern blot - wt vs TF mutant (indirect evidence; PMID 15964282). Strain SC5314. Condition: YPD 30.C. Genes positively regulated (1):
BCR1

GFP - wt vs TF mutant (indirect evidence; PMID 17277173). Strain SC5314. Condition: Control. Genes positively regulated (2):
ALS3, BCR1

Northern blot - wt vs TF mutant (indirect evidence; PMID 19054126). Strain SC5314. Condition: Serum (37oC). Genes positively regulated (1):
UME6

RT-PCR - wt vs TF mutant (indirect evidence; PMID 20435697). Strain SC5314. Condition: Murine cecum. Genes positively regulated (1):
ECE1

Northern blot - wt vs TF overexpression (indirect evidence; PMID 20454615). Strain SC5314. Condition: White cells. Genes positively regulated (5):
CSH1, PBR1, RBT1, RBT5, STE2

RT-PCR - wt vs TF mutant (indirect evidence; PMID 21829325). Strain SC5314. Condition: Control. Genes positively regulated (3):
ALS3, BCR1, SUN41

RT-PCR - wt vs TF mutant (indirect evidence; PMID 22265407). Strain SC5314. Condition: Biofilm. Genes positively regulated (5):
BCR1, BRG1, EFG1, NDT80, ROB1

Microarray analysis - wt vs TF mutant (indirect evidence; PMID 22359502). Strain SC5314. Condition: Spider medium. Genes positively regulated (4):
C1_12910W_A, CRZ2, CSA2, PGA34

Microarray analysis - wt vs TF mutant (indirect evidence; PMID 22359502). Strain SC5314. Condition: Spider medium. Genes negatively regulated (21):
CRH12, HWP2, HYR3, IFF5, PGA12, PGA15, PGA16, PGA17, PGA19, PGA25, PGA26, PGA31, PGA39, PGA42, PGA50, PGA57, RBR1, SAP2, SCW4, SPR1, UEC1

Microarray analysis - wt vs TF mutant (indirect evidence; PMID 23637598). Strain SC5314. Condition: Pheromone - Planktonic growth. Genes positively regulated (4):
C3_05330C_A, C4_03760W_A, NAD2, NAD4

RT-PCR - wt vs TF mutant (indirect evidence; PMID 25001410). Strain SC5314. Condition: Spider medium at 37oC. Genes positively regulated (1):
ACE2

NanoString wt vs TF mutant (indirect evidence; PMID 27935965). Strain SC5314. Condition: YPD growth, 37.C. Genes positively regulated (5):
ALS3, ECE1, HWP1, IHD1, RBT1

NanoString wt vs TF mutant (indirect evidence; PMID 27935965). Strain SC5314. Condition: YPD growth, 37.C, 4h. Genes positively regulated (5):
ALS3, ECE1, HWP1, IHD1, RBT1

RT-PCR - wt vs TF mutant (indirect evidence; PMID 28793308). Strain SN250. Condition: 48h biofilm. Genes positively regulated (1):
ROB1

RT-PCR - wt vs TF mutant (indirect evidence; PMID 29318385). Strain SC5314. Condition: Biofilm-inducing media YETS. Genes positively regulated (2):
C1_01510W_A, HWP1

RT-PCR - wt vs TF mutant (indirect evidence; PMID 29726301). Strain SC5314. Condition: Lee's medium + 10 microM alfa-pheromone (?). Genes positively regulated (1):
C3_01260C_A

RT-PCR - wt vs TF mutant (indirect evidence; PMID 30870623). Strain SN250. Condition: Murine model large intestine colonization for 10 days. Genes positively regulated (1):
SAP6

RT-PCR – WT vs TF mutant (indirect evidence; PMID 35012341). Strain SN152. Condition: YPD. Genes positively regulated (1):
HWP1

RT-PCR - wt vs TF mutant (indirect evidence; PMID 35012341). Strain SN152. Condition: YPD. Genes positively regulated (1):
HWP1

RNA-seq - wt vs TF mutant (indirect evidence; PMID 22265407). Strain SC5314. Condition: Biofilm. Genes positively regulated (34):
ALS1, BCR1, C1_10360C_A, C3_03210W_A, DNF2, C7_00350C_A, C7_00630C_A, CDC19, CR_07170W_A, CR_08520C_A, CSH1, CWH8, CYS3, DCK1, EHT1, ENO1, FLU1, FRE10, GPD2, GUS1, HSP104, HSP21, HSP70, HWP1, INO1,
PGA13, PGA54, PHO84, RHR2, SIM1, SSA2, TEC1, TSA1B, WSC2

RNA-seq - wt vs TF mutant (indirect evidence; PMID 22265407). Strain SC5314. Condition: Biofilm. Genes negatively regulated (49):
ARO4, ASR2, ATP9, C1_02330C_A, PMP5, C1_06470W_A, C1_06660W_A, C1_07160C_A, C1_11320C_A, C2_04100W_A, C2_05410W_A, C2_05710C_A, C2_07630C_A, C2_08260W_A, C2_09180W_A, C4_01340W_A, C6_01960W_A, C6_03600C_A, CR_00530W_A, CR_06500C_A, CR_06510W_A, CR_06520C_A, DBP6, CSP37, CTN1,
FGR42, HMX1, MDH1, PCK1, RPC10, RPL11, RPL12, RPL14, RPL27A, RPL29, RPL35, RPL38, RPL39, RPL40B, RPL42, RPL9B, RPS18, RPS21B, RPS22A, RPS27, RPS28B, RPS6A, WH11, YHB1

Microarray analysis - WT vs TF Deletion (indirect evidence; PMID 22359502). Strain DAY185. Condition: Grown from overnight YPD cultures and inoculated into 50 ml Spider medium at OD 0.2 for 8 hours at 37°C with 220-rpm agitation. Transcription factor gene deletion. Genes positively regulated (105):
ACE2, ADH1, ALS1, ALS2, ALS3, ALS5, ALS6, ARG81, ARO8, C1_08610C_A, C1_11850W_A, C3_01540W_A, C4_01710C_A, C4_07150W_A, C5_00040C_A, C7_01510W_A, CAS5, CBK1, CDR1, CHT1, CHT2, CHT3, CIT1, CRH11, CSA1,
DFG5, ECE1, ECM33, EFG1, ENA21, ENG1, ERG1, ERG11, ERG3, ERG6, EXG2, FBP1, FGR41, FLO8, GAL1, GCN4, GNP1, GPD1, GPD2, GPI1, GPI8, HGT6, HOG1, HSP104, HSP90,
HWP1, HYR1, IFE2, IHD1, IRE1, KGD1, KIP4, KRE1, MET10, PCK1, PES1, PFK1, PFK2, PGA13, PGA18, PGA23, PGA38, PGA48, PGA54, PGA56, PGA58, PGA6, PGA7, PHO89, PHR1,
PHR2, PIN3, PIR1, PLB3, PMT1, PMT4, RBT1, RBT5, RHD3, RHR2, RNR22, SAP5, SAP6, SAP9, SCW11, SGA1, SMF3, SOD5, SOD6, STF2, SUN41, TEC1, TRR1, TRX1, UME6,
UTR2, XYL2, YWP1, ZCF8, ZFU2

Microarray analysis - WT vs TF Deletion (indirect evidence; PMID 22359502). Strain DAY185. Condition: Grown from overnight YPD cultures and inoculated into 50 ml Spider medium at OD 0.2 for 8 hours at 37°C with 220-rpm agitation. Transcription factor gene deletion. Genes negatively regulated (39):
ALS4, AOX1, AOX2, C1_08350C_A, CWP419, C2_00940W_A, ZRT3, C2_07630C_A, C3_06860C_A, C5_03510C_A, C6_04420W_A, CAP1, CAT1, CHK1, CR_01440C_A, CSH1, CSR1, DAK2, DDR48, FDH1, FGR6-4, GLK1, HSP70, HTA2, IFD6,
MAE1, PGA33, PGA53, PIL1, PLB4.5, PLB5, PRA1, RCT1, SNF5, TPK2, TUP1, ZRT101, ZRT2, ZSF1

Microarray analysis - wt vs TF mutant (indirect evidence; PMID 23637598). Strain SC5314. Condition: Pheromone - Biofilm. Genes negatively regulated (114):
AAP1, ALK8, ARG3, ASG7, AXL1, BEM1, BNI1, C1_00880W_A, C1_01210W_A, C1_04470C_A, C1_05440C_A, C1_06150W_A, C1_06160W_A, C1_06220C_A, C1_07040C_A, RTT102, C1_09430W_A, C1_10810W_A, C1_10980W_A, C1_12090C_A, C2_00560W_A, C2_00760C_A, C2_02220C_A, C2_02750C_A, MNN41,
C2_04430W_A, C2_04440W_A, C2_06320W_A, C2_07790C_A, C2_08260W_A, IRF1, ECS1, C2_10730W_A, C3_01130C_A, C3_03460C_A, C3_04450C_A, C4_01220C_A, C4_03000C_A, C4_03500C_A, C4_04140W_A, C4_05200C_A, C5_02520W_A, C5_03430W_A, C5_03730W_A, C6_00810C_A, C6_02760W_A, C7_03150W_A, CEK1, CEK2, CPH1,
CPP1, CR_01630C_A, CR_02340W_A, CR_04980C_A, CR_07680C_A, CR_09610C_A, CR_09930W_A, CST5, DAG7, DDR48, EAP1, FAV1, FAV2, FAV3, FGR23, FIG1, FRE10, FRP6, FUS1, GPX1, HAC1, HOS3, HST6, HWP1, HWP2,
IFF11, IFR1, IFR2, IML2, KAR4, KAR5, KAR9, KCH1, MFALPHA, MNN45, MOH1, ORC4, ORF298, PBR1, PGA13, PGA18, PGA23, PGA60, PRM1, RAM1, RAM2, RBT1, RGA2, RME1, SAP30,
SAP4, SAP5, SAP6, SAP7, SFL1, SFL2, SKN7, SST2, STE2, TKL1, USO5, WSC4, XOG1, ZCF26

Microarray analysis - wt vs TF mutant (indirect evidence; PMID 23637598). Strain SC5314. Condition: Pheromone - Biofilm. Genes positively regulated (131):
ACE2, AOX2, ASF1, C1_02370C_A, C1_03460C_A, C1_04180W_A, C1_06250W_A, C1_06340W_A, C1_06630W_A, C1_07490C_A, CWP419, C1_12800W_A, C2_01250W_A, C2_02050C_A, C2_02390W_A, C2_03890W_A, C2_09100C_A, C2_09180W_A, C3_01100W_A, C3_01310W_A, C3_02390W_A, C3_05290C_A, C3_05330C_A, C3_06630W_A, C3_07540C_A,
C4_00730C_A, CAC1, C4_03690C_A, C4_03760W_A, C4_04860W_A, C4_05000W_A, C4_07080C_A, C5_02780W_A, C5_03210C_A, C5_03950W_A, C5_05350W_A, C6_00940C_A, C6_02490C_A, C7_03410C_A, CCN1, CDC21, CDC46, CDC5, CDC54, CDC6, CHS1, CHT2, CLB2, CLN3, CRH11,
CR_02500W_A, CR_04860C_A, CR_05210W_A, CR_06650C_A, CR_06920W_A, CR_07120C_A, CR_07460C_A, CR_09050C_A, CSE4, CSM3, CTF5, CTF8, DAM1, DPB2, DUT1, ECM331, ESC4, EXO1, FGR29, FGR41, GIN1, GIN4, GUK1, HCM1, HGT2,
HHF1, HHF22, HHO1, HHT2, HHT21, HOF1, HTA1, HTA2, HTB1, INT1, IRR1, KIP2, LTE1, MCD1, MCM2, MCM3, MCM6, MNN22, MPH1, MPS1, MSH2, MSH6, MYO1, NAT4, NRM1,
OGG1, PCL2, PDS5, PGA38, PGA6, PMS1, POL1, POL2, POL30, PRI2, PSF1, PSF3, RAD51, RBE1, RFA1, RFA2, RNR1, RNR21, RNR22, SCW11, SMC1, SMC2, SMC3, SUT1, SWE1,
SWI4, TOP2, TOS4, YBL053, YCG1, YOX1

Microarray analysis - wt vs TF mutant (indirect evidence; PMID 23637598). Strain SC5314. Condition: Pheromone - Planktonic growth. Genes negatively regulated (40):
ASG7, AXL1, C1_06220C_A, C1_09430W_A, C2_02220C_A, C2_08260W_A, C3_03460C_A, C3_04450C_A, C4_03500C_A, C5_03730W_A, CEK1, CPH1, CPP1, CR_09090C_A, CR_09930W_A, DAG7, FAV1, FAV2, FGR23, FIG1, GPX1, HST6, HWP1, HWP2, KAR4,
MFA1, MNN45, ORF298, PGA13, PGA58, PRM1, RAM2, RBT1, RBT4, SAP30, SAP5, SAP7, SST2, STE2, XOG1
